# Piperazine phosphate (USP)
KEGG drug D01393
Also called: Piperazine phosphate hydrate (JP19); Pincets (TN)

## Properties
- Formula: H3PO4. C4H10N2. H2O
- Exact mass: 202.0719
- Mol weight: 202.15

## Efficacy
- Anthelmintic

## Targets
- GABA-gated chloride channel

## Classification
- Anatomical Therapeutic Chemical (ATC) classification > P ANTIPARASITIC PRODUCTS, INSECTICIDES AND REPELLENTS > P02 ANTHELMINTICS > P02C ANTINEMATODAL AGENTS > P02CB Piperazine and derivatives > P02CB01 Piperazine
- Risk category of Japanese OTC drugs > Second-class OTC drugs > Inorganic and organic chemicals > Piperazine
- Antimicrobials > Antiparasitics > Antinematodal agents > Piperazine and derivatives
- Drugs listed in the Japanese Pharmacopoeia > Chemicals

## Comment
- Piperazine derivative
- Same as: C12839
- ATC code: P02CB01
- Chemical structure group: DG01023

## Cross-references
- CAS: 18534-18-4
- PubChem: 7848456
- ChEBI: 32006
- LigandBox: D01393
- J-GLOBAL: J243.774K
